Ligand: L-Tyrosine
Organism: Mus musculus

Receptors in cell-cell communication lists:
1. Gpr35 (G protein-coupled receptor 35): listed by MEBOCOST; metabolite receptor; PMID 22523636
2. Slc16a10 (Monocarboxylate transporter 10): listed by MEBOCOST; metabolite transporter
3. Slc7a5 (Large neutral amino acids transporter small subunit 1): listed by MEBOCOST; metabolite transporter; PMID 32377929